# Methacycline hydrochloride (JAN/USP)
KEGG drug D00849
Also called: Rondomycin (TN)

Properties:
- Formula: C22H22N2O8. HCl
- Exact mass: 478.1143
- Mol weight: 478.88

Efficacy:
- Antibacterial, Protein biosynthesis inhibitor

Targets:
- 30S ribosomal subunit

Pathways of the targets:
- Ribosome (ko03010)

Interactions:
- Drug interaction

Class:
- Antibacterial
- DG01197  Tetracycline antibiotic

Classification:
- Anatomical Therapeutic Chemical (ATC) classification > J ANTIINFECTIVES FOR SYSTEMIC USE > J01 ANTIBACTERIALS FOR SYSTEMIC USE > J01A TETRACYCLINES > J01AA Tetracyclines > J01AA05 Metacycline
- Drug groups > Antibacterial > DG01197  Tetracycline antibiotic > DG00514  Metacycline
- Antimicrobials > Antibacterials > Protein biosynthesis inhibitor > Tetracycline

Comment:
- Same as: C08029
- ATC code: J01AA05
- Chemical structure group: DG00514

Cross-references:
- CAS: 3963-95-9
- PubChem: 7847914
- ChEBI: 6806
- LigandBox: D00849
- NIKKAJI: J219.963G
